SynGO synapse annotation of Kcnj6
Organism: Mus musculus
Type: Gene Ontology causal activity model
Rationale: p.1371: (a) (b)(c) (d)Fig. 6 GABAB receptors co-localize with GIRK subunits in parallel fibre terminals. Electron micrographs show co-localization of GABAB1 and GIRK3 (a and b), as well as co-localization of GIRK1 or GIRK2 with GIRK3 (c and d), in the same parallel fibre terminal, as revealed using double-labelling pre-embedding methods. (a and b) The peroxidase reaction product (HRP) indicating GIRK3 immunoreactivity filled parallel fibre terminals (pf), whereas immunoparticles (GABAB1 immunoreactivity) were mainly located along the extrasynaptic plasma membrane, and occasionally in the pre-synaptic membrane specialization of parallel fibre terminals (pf) establishing excitatory synapses on PC spines (s) (arrows). (c and d). Experimental description: p.1364: Ageand sex-matched wild-type (WT) mice were obtained from Charles River Laboratories (Barcelona, Spain) and they were housed on a 12 h light/dark cycle, with food and water avai

Annotated activities:
1. activity of Kcnj6 [PMID 19558451]
   occurs in: presynaptic membrane (part of parallel fiber to Purkinje cell synapse) [PMID 19558451]

Gene products: Kcnj6